beta-D-Galactosyl-1,3-(N-acetyl-beta-D-glucosaminyl-1,6)-N-acetyl-D- galactosaminyl-R (cpd02983) in ModelSEED biochemistry

formula C22H37N2O16R, charge 0, mass 586.0; SMILES *O[C@H]1O[C@H](CO[C@@H]2O[C@H](CO)[C@@H](O)[C@H](O)[C@H]2NC(C)=O)[C@H](O)[C@H](O[C@@H]2O[C@H](CO)[C@H](O)[C@H](O)[C@H]2O)[C@H]1NC(C)=O

Synonyms: a beta-D-galactosyl-(1->3)-[N-acetyl-beta-D-glucosaminyl-(1->6)]-N-acetyl-alpha-D-galactosaminyl derivative; beta-D-Gal-(1->3)-[beta-D-GlcNAc-(1->6)]-alpha-D-GalNAc-OR; beta-D-Galactosyl-(1->3)-[N-acetyl-beta-D-glucosaminyl-(1->6)]-N-acetyl-alpha-D-galactosaminyl-R; beta-D-Galactosyl-1,3-(N-acetyl-beta-D-glucosaminyl-1,6)-N-acetyl-D-galactosaminyl-R

KEGG C04902; ChEBI 139604

Formed in:
- UDP-N-acetylglucosamine + beta-D-Galactosyl-1,3-N-acetyl-D-galactosaminyl-R <=> UDP + H+ + beta-D-Galactosyl-1,3-(N-acetyl-beta-D-glucosaminyl-1,6)-N-acetyl-D- galactosaminyl-R (rxn06731, EC 2.4.1.102)
Consumed in:
- UDP-N-acetylglucosamine + beta-D-Galactosyl-1,3-(N-acetyl-beta-D-glucosaminyl-1,6)-N-acetyl-D- galactosaminyl-R <=> UDP + H+ + N-Acetyl-beta-D-glucosaminyl-1,3-beta-D-galactosyl-1,3-(N-acetyl- beta-D-glucosaminyl-1,6)-N-acetyl-D-galactosaminyl-R (rxn11613, EC 2.4.1.146)